One subsystem of iCN718, a genome-scale metabolic model of Acinetobacter baumannii AYE: 2 reactions and 4 genes.

1. L histidine reversible transport via proton symport
   H+ [extracellular space] + L-Histidine [extracellular space] -> H+ [cytosol] + L-Histidine [cytosol]
   Rhea 37049, 37050; MetaNetX MNXR100645

2. L-histidine transport via ABC system, EC 3.6.3.21
   ATP C10H12N5O13P3 [cytosol] + H2O [cytosol] + L-Histidine [extracellular space] -> ADP C10H12N5O10P2 [cytosol] + H+ [cytosol] + L-Histidine [cytosol] + Phosphate [cytosol]
   Genes: ABAYE_RS06325 or ABAYE_RS06340 or ABAYE_RS06335 or ABAYE_RS06330
   Rhea 29893, 29894; MetaNetX MNXR100644

Subsystem: HIS transport